Pathway figure: IP-10 Promotes Latent HIV Infection in Resting Memory CD4+ T Cells via LIMK-Cofilin Pathway
Paper: IP-10 Promotes Latent HIV Infection in Resting Memory CD4+ T Cells via LIMK-Cofilin Pathway. Zhuo Wang, et al. Front Immunol. 2021;12:656663. PMC8383741, F7
Text mining of the figure suggests these Homo sapiens genes: CD4, CDC42, CXCR4, LIMK1, CXCR3

Caption: Model of IP-10-induced enhancement of latent HIV infection and reservoir establishment in resting memory CD4+ T cells. A signaling pathway common to HIV (gray solid line) and IP-10 (black solid line) induces actin activation. IP-10 binds to CXCR3 expressed on the surface of resting memory CD4+ T cells; Rac stimulates p21-activated kinase (PAK), which activates LIMK, leading to cofilin phosphorylation and actin polymerization. Another reported signaling pathway for latent HIV infection of resting CD4+ T cells (dotted line) involves HIV binding to CXCR4; the signal is transferred to CDC42, which activates Wiskott-Aldrich Syndrome family protein (WASP) and actin-nucleating protein (Arp2/3) to promote actin assembly.
